# KAT6A/PML
Type: complex
Organism: Homo sapiens
Identifier: SIGNOR-C55
Members: PML, KAT6A

Curated causal relations that act on it:
- KAT6A (Histone acetyltransferase KAT6A) is a component of KAT6A/PML (complex).
  Evidence (PMID 23431171; Homo sapiens, leukemia cell): We show here that moz is an acetyltransferase of p53 at k120 and k382 and colocalizes with p53 in promyelocytic leukemia (pml) nuclear bodies following cellular stress. The moz-pml-p53 interaction enhances moz-mediated acetylation of p53, and this ternary complex enhances p53-dependent p21 expression
- PML (Protein PML) is a component of KAT6A/PML (complex).
  Evidence (PMID 23431171; Homo sapiens, leukemia cell): We show here that moz is an acetyltransferase of p53 at k120 and k382 and colocalizes with p53 in promyelocytic leukemia (pml) nuclear bodies following cellular stress. The moz-pml-p53 interaction enhances moz-mediated acetylation of p53, and this ternary complex enhances p53-dependent p21 expression